cichoriin interconversion

Organisms with evidence: Cichorium intybus, Nicotiana tabacum
Source: PlantCyc 17.0

Identifier: PWY-7057
Pathway class: Coumarins Biosynthesis; Metabolite Interconversion
Linked pathways: esculetin -> esculetin modification
Expected taxonomic range: Spermatophyta
References: PMID 14399695, 19035613, 10940474

Summary:
Esculetin and its glucosidic derivatives such as cichoriin amd esculin have been first isolated from inflorescences of Cichorium intybus and Solanum pinnatisectum. The co-occurrence of all three metabolites in such different plant families (Asteracea, Solanaceae) was considered of biogenetic importance indicating that esculetin is a common precursor for further glucosidic metabolization and that the enzymes involved are not restricted to certain plant families [PMID 14399695]. The biosynthesis of esculetin and related coumarins such as daphnetin and scopoletin had been the focus of research for some time. The first proposed pathway to esculetin as depicted in esculetin biosynthesis does not occur in planta despite the fact that caffeic acid was readily converted into esculetin by plant phenoloxidases in crude extracts. Instead, the biosynthetic route proceeds via p-coumaric acid,, and umbelliferone [PMID 19035613] as has been shown through tracer feeding experiments in various plants (see umbelliferone biosynthesis). Similarly to the daphnin transglucosylase (β-glucosidase activity) in the daphnin interconversion pathway the Cichorium transglucosylase exhibits dual activities (hydrolase and transglucosylase) catalyzing the formation of esculin via esculetin from cichoriin. However, in contrast to the only enzyme found in Daphne odora, there are two enzymes with transglucosylase characteristics present in Cichorium intybus. Whether those enzymes represent isozymes with different hydrolase/transglucosylase (HD/TG) ratios or are of the same enzyme undergoing conformational and functional changes has not been established and remains to be investigated. In agreement with the high substrate specificity of the β-glucosidase activity of the transglucosylase found in Daphne odora the Cichorium intybus transglucosylase expressed an even higher hydrolytic specificity for coumarins. The back reaction from esculetin forming cichoriin is carried out by UDPG dependent 7-O-glucosyltransferases which are multi-substrate enzyms but biotransform esculetin with the highest turn-over rate [PMID 10940474].

Steps:
1. cichoriin + H2O => esculetin + D-glucopyranose (EC 3.2.1; RXN-13464)
   enzyme: cichorrin transglucosylase (β-glucosidase activity) [Cichorium intybus], gene not recorded; inhibited by Hg2+, D-glucono-1,5-lactone. Note: The cichorrin transglucosylase was partially purified from flowers of Cichorium intybus and shown to possess dual enzyme activities, i.e. β-glucosidase activity (this enzyme) and transglucosylase activity. Both enzymatic activities are very substrate specific; the hydrolytic reaction can only utilize coumarin glucosides that are further metabolized in the following transglucosylation reaction which when cichorrin is used as substrate produces the formation of esculin. There are in fact two enzymes found in the inflorescence of Cichorium intybus which exhibit the dual hydrolase (HD/transglucosylase (TG) activity but whether those enzymes represent isozymes with shifting HD/TG preferences or are one enzyme that is transformed to an enzyme with different HD/TG activities remains to be shown. The pH optimum for the β-glucosidase was 4.4 but shifted to pH 6.3 for optimal 6-O-glucosyltransferase activity.
   follows step 2
2. esculetin + UDP-α-D-glucose => cichoriin + UDP + H+ (EC 2.4.1.104; RXN-13466)
   enzyme: UDPG: hydroxycoumarin 7-O-glucosyltransferase [Nicotiana tabacum], gene not recorded; activated by 2-sulfanylethan-1-ol; inhibited by Cu2+, Zn2+, Co2+; evidence: PMID 10940474. Note: The UDPG: hydroxycoumarin 7-O-glucosyltransferase catalyzing the specific 7-O-glucosylation of dihydroxycoumarins such as scopoletin and esculetin, hydroxycoumarins (umbelliferone, 4-methyl umbelliferone) and with lesser efficiency flavonoids had been purified to homogeneity from a 2,4-D treated tobacco cell culture. The enzyme activity was independent of metal cofactors and the reaction followed a sequential mechanism.
   enzyme: UDPG:o-dihydroxycoumarin 7-O-glucosyltransferase [Nicotiana tabacum], gene not recorded. Note: An enzyme expressing strict position specific glucosylation of the 7-hydroxy position of dihydroxycoumarins such as daphnetin, esculetin and with lesser efficiency scopoletin and umbelliferone has been isolated and partly purified from a tobacco cell culture. The enzyme, i.e. UDPG:o-dihydroxycoumarin 7-O-glucosyltransferase, specifically glucosylated o-dihydroxycoumarins with the hydroxy group in para-position to the side chain of the phenolic ring.
